Reaction: [protein]-disulfide + NADH = [protein]-dithiol + NAD(+)
Not balanced or not checked.
Compounds:
- [protein]-disulfide (MNXM1090169; rheaG:10593)
- NADH (MNXM10; chebi:57945), C21H27N7O14P2, charge -2, SMILES NC(=O)C1=CN([C@@H]2O[C@H](COP(=O)([O-])OP(=O)([O-])OC[C@H]3O[C@@H](N4C=NC5=C4N=CN=C5N)[C@H](O)[C@@H]3O)[C@@H](O)[C@H]2O)C=CC1
- [protein]-dithiol (MNXM1090170; rheaG:10594)
- NAD(+) (MNXM8; chebi:57540), C21H26N7O14P2, charge -1, SMILES NC(=O)C1=CC=C[N+]([C@@H]2O[C@H](COP(=O)([O-])OP(=O)([O-])OC[C@H]3O[C@@H](N4C=NC5=C4N=CN=C5N)[C@H](O)[C@@H]3O)[C@@H](O)[C@H]2O)=C1

The same reaction in each source database:
- Rhea: [protein]-dithiol + NAD(+) = [protein]-disulfide + NADH + H(+)

Names: protein-disulfide reductase
EC numbers: 1.8.1.8 (protein-disulfide reductase)
Source identifiers: Rhea 18749
MetaNetX MNXR165966
